EC 3.5.1.20: citrullinase

Reaction catalysed:
- L-citrulline + H2O + 2 H(+) = L-ornithine + NH4(+) + CO2
Class: Hydrolases (EC 3.-.-.-) > Acting on carbon-nitrogen bonds, other than peptide bonds (EC 3.5.-.-) > In linear amides (EC 3.5.1.-)
Rhea reactions: L-citrulline + H2O + 2 H(+) = L-ornithine + NH4(+) + CO2 (RHEA:11940)

Swiss-Prot proteins (1 in 1 organisms):
- Francisella tularensis subsp. tularensis (strain SCHU S4 / Schu 4): ctu (Q5NHL7)
